Text mining of the figure suggests these Homo sapiens genes: ERVK-8, ERVK-10, ERVK-9, ERVK-21, ERVK-18, ERVK-25, ERVK-24, ERVK-19, RAD21, CASP1, CASP2, CASP4, CASP5, CASP6, CASP8, CASP9, CASP10, CASP12, CASP14, CASP3, CASP7

Caption: Model showing the cleavage of the cohesion protein hRad21 by an unidentified protease in the nucleus and translocation of the C-terminal cleavage products to the cytoplasm early in the apoptotic pathway that amplifies the cell death signal in a positive feedback manner by activating more caspases.
Paper: Road to the crossroads of life and death: Linking sister chromatid cohesion and separation to aneuploidy, apoptosis and cancer. Anil K. Panigrahi, et al. Crit Rev Oncol Hematol. ;72(3):181-193. PMC2783576, F3
Pathway figure: Road to the crossroads of life and death: Linking sister chromatid cohesion and separation to aneuploidy, apoptosis and cancer
